# tRNA-modifying protein YgfZ
KEGG ortholog K06980
Symbol: ygfZ

[Functional classification]
* KEGG Orthology (KO) > Brite Hierarchies > Protein families: genetic information processing > Transfer RNA biogenesis
* Transfer RNA biogenesis > Prokaryotic type > tRNA modification factors > Thiolation factors

[Genes in model organisms]
* Escherichia coli K-12 MG1655: ygfZ
* Mycobacterium tuberculosis H37Rv: Rv0811c
* Pseudomonas aeruginosa PAO1: PA0759
* Synechocystis sp. PCC 6803: slr0635

[Cross-references]
* COG: COG0354
* GO: 0005542

[References]
* Hasnain G et al. Mutational analysis of YgfZ, a folate-dependent protein implicated in iron/sulphur cluster metabolism. FEMS Microbiol Lett 326:168-72 (2012) doi:10.1111/j.1574-6968.2011.02448.x
